Circulating monocytes and cardiac macrophages in diastolic dysfunction
Organism: Mus musculus. WikiPathways WP4474.
Classified as: macrophage; cardiovascular system disease; hypertension; intermediate monocyte; myofibroblast cell; monocyte; disease pathway

This pathway is modeled based on fig 10 in Hulsmans et al, and was developed in collaboration with Dr. Matthias Nahrendorf.

Circulating monocytes and myocardial macrophage density are increased in diastolic dysfunction, and the macrophage expansion is partially driven by monocyte recruitment. Mechanistically, cardiac macrophages produce more IL-10 leading to autocrine activation toward a fibrogenic phenotype. A profibrotic macrophage subset secretes more Spp1 (OPN) and fewer proteases and MMPs, contributing to fibroblast activation, collagen deposition, and subsequently increased myocardial stiffness and diastolic dysfunction. (Description based on figure 10 legend).

How the pathway is wired (the order is not curated; it follows the arrows of the diagram):
1. Monocyte -> Monocyte
2. Monocyte -> Macrophage
3. Macrophage => Spp1
4. Macrophage -> Decreased proteases / MMPs
5. ROS -> Adhesion molecules (dashed line)
6. Fibroblast + Decreased proteases / MMPs -> Myofibroblast (promoted by Spp1)
7. Il10 [macrophage] -> Il10
8. Il10 -> Macrophage
9. Myofibroblast -> Left ventricular diastolic dysfunction

Also drawn, without a connecting line: ROS [fibroblast]; ROS

Members (4): Ccl2, Il10, Spp1, Ccr2

Compounds: ROS

Diagram labels: Blood; Endothelial cell; Myocardium; Autocrine activation; Fibroblast activation
References:
- Hulsmans M et al. (2018) Cardiac macrophages promote diastolic dysfunction. J Exp Med. PMID 29339450